petrobactin (cpd25926) in ModelSEED biochemistry

formula C34H51N6O11, charge 1, mass 718.0; SMILES O=C(CC(O)(CC(=O)NCCCC[NH2+]CCCNC(=O)c1ccc(O)c(O)c1)C(=O)[O-])NCCCC[NH2+]CCCNC(=O)c1ccc(O)c(O)c1; InChIKey GKIMOVAPSAVJHZ-UHFFFAOYSA-O

MetaCyc CPD-9985

Formed in:
- 34-DHB-AsbD-Proteins + N1-(3,4-dihydroxybenzoyl)-N8,N'8-citryl-bis(spermidine) <=> H2O + petrobactin (rxn21037)
- 34-DHB-AsbD-Proteins + N1-(3,4-dihydroxybenzoyl)-N8,N'8-citryl-bis(spermidine) <=> H+ + ACP + petrobactin (rxn46496)
- H2O [inside] + ATP [inside] + petrobactin [outside] => ADP [inside] + Phosphate [inside] + H+ [inside] + petrobactin [inside] (rxn59913)